Caption: Proposed model wherein P2rX4 dependency occurs with time as ER stress surpasses a critical threshold that coincides with movement of plasma cells into the bone marrow. Overall ER “stress” is influenced by a combination of factors including rates of protein synthesis and overall ER load capacity. As plasma cells approach full maturity, they become dependent on the constant attenuation of the ATF4-CHOP pathway for Bim driven apoptosis due to the regulation of ER homeostasis by P2rX4. Note, this model accommodates the possibility that P2rX4 dependency begins shortly before newly formed plasma cells exit a peripheral lymphoid tissue or soon after such cells enter the BM. Created with https://BioRender.com
Paper: Cell intrinsic versus cell extrinsic control of plasma cell longevity. David Allman, et al. Trends Immunol. 2026 Apr;47(4). PMC13063310, F3
Pathway figure: P2rX4-centric regulation of plasma cell survival as a function of time
